EC 7.6.2.3: ABC-type glutathione-S-conjugate transporter (BRENDA) (part 2 of 2)

Cofactors:
- ATP; Leucoraja erinacea [Rebbeor 2000]

Metals and ions:
- Mg2+ (100% activity in the presence of 2 mM Mg2+); Homo sapiens [Cool 2002]
- Mg2+ (required in form of Mg-ATP); Leucoraja erinacea [Rebbeor 2000]
- Mg2+ (required in form of Mg2+-ATP); Arabidopsis thaliana [Lu 1997]
- Mg2+ (required in form of MgATP); Saccharomyces cerevisiae [Li 1996]

Activators (+):
- ATPase activity is not enhanced by addition of 2 mM CHAPS; Homo sapiens [Manciu 2003]
- vincristine (0.046 mM), vincristine (0.046 mM) plus reduced glutathione (0.5 mM), reduced glutathione (0.5 mM), oxidized glutathione (0.5 mM), probenecid (1 mM), sulfinpyranoside (1 mM), N-ethyl-maleimide-glutathione (0.1-4.0 mM), leukotriene C4 (0.1-1.6 mM), and 17beta-estradiol (0.01-0.075 mM) have no significant effect on the basal ATPase activity of the enzyme; Homo sapiens [Cool 2002]
- 4,5-bis(benzylamino)-5H-pyrrolo[3,2-d]pyrimidine-7-carbonitrile (about 15% increase of activity at 10 nM); Homo sapiens [Schmitt 2017]
- 4,5-bis(benzylamino)-5H-pyrrolo[3,2-d]pyrimidine-7-carbonitrile (about 30% increase of activity at 10 nM); Canis lupus familiaris [Schmitt 2017]
- 4-(benzylamino)-5-[(3-phenylpropyl)amino]-5H-pyrrolo[3,2-d]pyrimidine-7-carbonitrile (about 15% increase of activity at 10 nM); Homo sapiens [Schmitt 2017]
- 4-(benzylamino)-5-[(3-phenylpropyl)amino]-5H-pyrrolo[3,2-d]pyrimidine-7-carbonitrile (about 30% increase of activity at 10 nM); Canis lupus familiaris [Schmitt 2017]
- 4-(benzylamino)-6,7,8,9-tetrahydropyrimido[4,5-b]indolizine-10-carbonitrile; Homo sapiens, Canis lupus familiaris [Schmitt 2017]
- 4-[(2-phenylethyl)amino]-6,7,8,9-tetrahydropyrimido[4,5-b]indolizine-10-carbonitrile; Homo sapiens, Canis lupus familiaris [Schmitt 2017]
- 4-[(3-phenylpropyl)amino]-6,7,8,9-tetrahydropyrimido[4,5-b]indolizine-10-carbonitrile; Homo sapiens, Canis lupus familiaris [Schmitt 2017]
- 4-anilino-5-(benzylamino)-5H-pyrrolo[3,2-d]pyrimidine-7-carbonitrile (15% increase of activity at 10 nM); Homo sapiens [Schmitt 2017]
- 4-anilino-5-(benzylamino)-5H-pyrrolo[3,2-d]pyrimidine-7-carbonitrile (25% increase of activity at 10 nM); Canis lupus familiaris [Schmitt 2017]
- 4-anilino-6,7,8,9-tetrahydropyrimido[4,5-b]indolizine-10-carbonitrile; Homo sapiens, Canis lupus familiaris [Schmitt 2017]
- 5-(2-phenylethyl)-4-[(2-phenylethyl)amino]-5H-pyrrolo[3,2-d]pyrimidine-7-carbonitrile (about 20% increase of activity at 10 nM); Homo sapiens [Schmitt 2017]
- 5-(2-phenylethyl)-4-[(2-phenylethyl)amino]-5H-pyrrolo[3,2-d]pyrimidine-7-carbonitrile (about 43% increase of activity at 10 nM); Canis lupus familiaris [Schmitt 2017]
- 5-(2-phenylethyl)-4-[(3-phenylpropyl)amino]-5H-pyrrolo[3,2-d]pyrimidine-7-carbonitrile (about 20% increase of activity at 10 nM); Homo sapiens [Schmitt 2017]
- 5-(2-phenylethyl)-4-[(3-phenylpropyl)amino]-5H-pyrrolo[3,2-d]pyrimidine-7-carbonitrile (about 45% increase of activity at 10 nM); Canis lupus familiaris [Schmitt 2017]
- 5-(benzylamino)-4-(methylamino)-5H-pyrrolo[3,2-d]pyrimidine-7-carbonitrile (about 10% increase of activity at 10 nM); Homo sapiens [Schmitt 2017]
- 5-(benzylamino)-4-(methylamino)-5H-pyrrolo[3,2-d]pyrimidine-7-carbonitrile (about 40% increase of activity at 10 nM); Canis lupus familiaris [Schmitt 2017]
- 6-(4-benzylpiperazin-1-yl)-7H-purine (25% increase of activity at 10 nM); Canis lupus familiaris [Schmitt 2017]
- 6-(4-benzylpiperazin-1-yl)-7H-purine (about 20% increase of activity at 10 nM); Homo sapiens [Schmitt 2017]
- 6-(4-phenylpiperazin-1-yl)-7H-purine (about 35% increase of activity at 10 nM); Canis lupus familiaris [Schmitt 2017]
- 6-(4-phenylpiperazin-1-yl)-7H-purine (about 7% increase of activity at 10 nM); Homo sapiens [Schmitt 2017]
- 6-[4-(2-phenylethyl)piperazin-1-yl]-7H-purine (about 30% increase of activity at 10 nM); Canis lupus familiaris [Schmitt 2017]
- 6-[4-(2-phenylethyl)piperazin-1-yl]-7H-purine (about 7% increase of activity at 10 nM); Homo sapiens [Schmitt 2017]
- 6-[4-(diphenylmethyl)piperazin-1-yl]-7H-purine (25% increase of activity at 10 nM); Homo sapiens [Schmitt 2017]
- 6-[4-(diphenylmethyl)piperazin-1-yl]-7H-purine (more than 50% increase of activity at 10 nM); Canis lupus familiaris [Schmitt 2017]
- apigenin; Homo sapiens [Fallatah 2017]
- decyl-maltoside (1.0 mM decyl-maltoside is able to stimulate the ATPase activities of the isolated nucleotide-binding domains more than 2fold); Homo sapiens [Cool 2002]
- digoxin (103% activity at 0.1 mM); Leucoraja erinacea [Rebbeor 2000]
- glutathione; Homo sapiens, Rattus norvegicus, Saccharomyces cerevisiae [Peklak-Scott 2005, Renes 1999, Ballatori 2003, Deeley 2006, Manciu 2003, Ballatori 2005, Cole 2006]
- N-7[(4-nitrobenzo-2-oxa-1,3-diazol)]-7beta-amino-3alpha,12alpha-dihydroxy-5beta-cholan-24-oyl-2-aminoethanesulfonate (110% activity at 0.l mM); Leucoraja erinacea [Rebbeor 2000]
- p-aminohippuric acid (107% activity at 0.1 mM); Leucoraja erinacea [Rebbeor 2000]
- S-decylglutathione (0.2-0.25 mM S-decylglutathione is able to stimulate the ATPase activities of the isolated nucleotide-binding domains more than 2fold); Homo sapiens [Cool 2002]
- S-Methylglutathione; Homo sapiens [Peklak-Scott 2005]
- taurocholate (103% activity at 0.1 mM); Leucoraja erinacea [Rebbeor 2000]
- verapamil; Homo sapiens [Karwatsky 2003]
- vincristine; Homo sapiens [Karwatsky 2003]

Inhibitors (-):
- N-ethylmaleimide does not significantly inhibit the ATPase activities at concentrations of up to 2 mM; Homo sapiens [Cool 2002]
- 2-mercaptoethanol; Rattus norvegicus [Ballatori 2003]
- 4,4'-diisothiocyano-2,2'-stilbenedisulfonic acid (10% residual activity at 1 mM); Leucoraja erinacea [Rebbeor 2000]
- 4-[4-(2-phenylethyl)piperazin-1-yl]-6,7,8,9-tetrahydropyrimido[4,5-b]indolizine-10-carbonitrile (complete inhibition at 10 nM); Canis lupus familiaris, Homo sapiens [Schmitt 2017]
- antimonite; Homo sapiens [Leslie 2004]
- Ca2+; Homo sapiens [Cool 2002]
- Co2+; Homo sapiens [Cool 2002]
- cyclosporin; Homo sapiens [Zhang 2002]
- cyclosporine A; Canis lupus familiaris, Homo sapiens [Schmitt 2017]
- Decanol (decanol causes a small, but significant and concentration-dependent (0.1-1.0 mM) inhibition of the ATPase activity); Homo sapiens [Cool 2002]
- dipyridamole; Homo sapiens [Vaidya 2009]
- dithioerythritol; Rattus norvegicus [Ballatori 2003]
- dithiothreitol (noncompetitive inhibition); Rattus norvegicus [Ballatori 2003]
- doxorubicin; Homo sapiens [Karwatsky 2003]
- EDTA (complete inhibition at 2 mM); Homo sapiens [Cool 2002]
- glibenclamide; Homo sapiens [Zhang 2002]
- glutathione disulfide; Saccharomyces cerevisiae [Li 1996]
- gramicidin D (97% residual activity at 0.01 mM); Leucoraja erinacea [Rebbeor 2000]
- GSH; Homo sapiens [Karwatsky 2003]
- GSH (73% residual activity at 20 mM); Leucoraja erinacea [Rebbeor 2000]
- GSSG; Homo sapiens [Karwatsky 2003]
- GSSG (28% residual activity at 0.1 mM); Leucoraja erinacea [Rebbeor 2000]
- Ko143; Canis lupus familiaris, Homo sapiens [Schmitt 2017]
- leukotriene C4; Homo sapiens [Karwatsky 2003]
- leukotriene C4 (9% residual activity at 0.1 mM); Leucoraja erinacea [Rebbeor 2000]
- MK-571; Homo sapiens [Cole 2006]
- MK571; Homo sapiens, Mus musculus [Zhang 2002, Karwatsky 2003, Renes 1999, Fallatah 2017, Vaidya 2009, Huang 2014]
- MK571 (i.e. 3-[[3-[2-(7-chloroquinolin-2-yl)vinyl]phenyl]-(2-dimethylcarbamoylethylsulfanyl)methylsulfanyl]propionic acid); Homo sapiens [Morrow 2006]
- Mn2+; Homo sapiens [Cool 2002]
- N-ethylmaleimide; Homo sapiens [Cool 2002]
- orthovanadate (the ATPase activity of GST-tagged nucleotide-binding domains 1 and 2 is inhibited more than 40% by 2 mM orthovanadate); Homo sapiens [Cool 2002]
- S-(2,4-dinitrophenyl)glutathione (64% residual activity at 0.0007 mM); Leucoraja erinacea [Rebbeor 2000]
- Sodium azide (the ATPase activity of GST-tagged nucleotide-binding domains 1 and 2 is inhibited more than 70% by 2 mM sodium azide); Homo sapiens [Cool 2002]
- sodium orthovanadate; Homo sapiens [Vaidya 2011, Vaidya 2009]
- Sulfobromophthalein (33% residual activity at 0.1 mM); Leucoraja erinacea [Rebbeor 2000]
- vanadate; Saccharomyces cerevisiae [Li 1996]
- vanadate (32% residual activity at 0.1 mM); Leucoraja erinacea [Rebbeor 2000]
- verapamil; Canis lupus familiaris, Homo sapiens, Saccharomyces cerevisiae [Schmitt 2017, Li 1996, Vaidya 2009]
- verapamil (87% residual activity at 0.01 mM); Leucoraja erinacea [Rebbeor 2000]
- vinblastine; Saccharomyces cerevisiae [Li 1996]
- vincristine (85% residual activity at 0.01 mM); Leucoraja erinacea [Rebbeor 2000]
- VP-16; Homo sapiens [Karwatsky 2003]

Ki:
- 0.0028 mM for antimonite (at pH 7.5 and 37°C); Homo sapiens [Leslie 2004]

IC50:
- 0.0004 mM for MK571 (with S-(daunorubicinyl)glutathione as substrate, at pH 7.4 and 37°C); Homo sapiens [Renes 1999]
- 0.02026 mM for verapamil (at pH 8.0 and 25°C); Saccharomyces cerevisiae [Li 1996]
- 0.0888 mM for vinblastine (at pH 8.0 and 25°C); Saccharomyces cerevisiae [Li 1996]
- 0.1791 mM for vanadate (at pH 8.0 and 25°C); Saccharomyces cerevisiae [Li 1996]

KM:
- 0.00032 mM for arsenic triglutathione[side 1] (at pH 7.5 and 37°C); Homo sapiens [Leslie 2004]
- 0.0095 mM for 4-(glutathione-S-yl)-quinoline-1-oxide[side 1] (pH and temperature not specified in the publication); Homo sapiens [Peklak-Scott 2005]
- 0.0141 mM for S-(2,4-dinitrophenyl)glutathione[side 1] (at pH 8.0 and 25°C); Saccharomyces cerevisiae [Li 1996]
- 0.032 mM for S-(2,4-dinitrophenyl)glutathione[side 1] (at pH 7.5 and 20°C); Leucoraja erinacea [Rebbeor 2000]
- 0.0865 mM for ATP (at pH 8.0 and 25°C); Saccharomyces cerevisiae [Li 1996]
- 0.34 mM for ATP (GST-fused form of nucleotide-binding domain 1 of the enzyme MRP1, at pH 7.5 and 30°C); Homo sapiens [Cool 2002]
- 0.4 mM for ATP (with S-(2,4-dinitrophenyl)glutathione as cosubstrate, at pH 7.5 and 20°C); Leucoraja erinacea [Rebbeor 2000]
- 0.5 mM for ATP (with S-glutathione as cosubstrate, at pH 7.5 and 20°C); Leucoraja erinacea [Rebbeor 2000]
- 0.91 mM for ATP (GST-fused form of nucleotide-binding domain 2 of the enzyme MRP1, at pH 7.5 and 30°C); Homo sapiens [Cool 2002]
- 12 mM for S-glutathione[side 1] (at pH 7.5 and 20°C); Leucoraja erinacea [Rebbeor 2000]

Function:
- malfunction (MRP2-deficient rats are unable to transport reduced glutathione into bile); Rattus norvegicus [Ballatori 2003]
- metabolism (multidrug resistance protein 1 mediates resistance to mitoxantrone via glutathione-dependent drug efflux); Homo sapiens [Morrow 2006]
- metabolism (over 90% of bismuth is passively absorbed, conjugated to glutathione, and transported into vesicles by the enzyme); Homo sapiens [Hong 2015]
- metabolism (the enzyme transports glutathione S-conjugates of xenobiotics and endogenous substances, including herbicides and anthocyanins out of the cytosol); Arabidopsis thaliana [Lu 1997]
- physiological function (MRP1 is a high-affinity transporter of the cysteinyl leukotriene C4 and is responsible for the systemic release of this cytokine in response to an inflammatory stimulus); Homo sapiens [Deeley 2006]
- physiological function (apical multidrug resistance-associated protein 2 plays a major role in the hepatic biliary and basolateral excretion of sulfate, glucuronide, and glutathione metabolites); Homo sapiens, Rattus norvegicus [Zamek-Gliszczynski 2006]
- physiological function (enzyme-mediated efflux of glutathione from mature erythrocytes inhibits the proliferation of Plasmodium falciparum); Homo sapiens [Fallatah 2017]
- physiological function (the enzyme can significantly influence tumor cell sensitivity to and pharmacological disposition of mitoxantrone); Homo sapiens [Morrow 2006]
- physiological function (the enzyme contributes directly to the regulation of the cellular thiol-redox status and therefore to the protection against oxidative stress); Rattus norvegicus [Ballatori 2003]
- physiological function (the enzyme is associated with multiple drug resistance of malignant tumors because of their capacity to pump drug conjugates and drug complexes across the plasma membrane into the extracellular space); Homo sapiens [Keppler 1997]
- physiological function (the enzyme is required for increased resistance to the toxic effects of the exogenous glutathione S-conjugate precursor, 1-chloro-2,4-dinitrobenzene, as well as cadmium); Saccharomyces cerevisiae [Li 1996]
- physiological function (the enzyme plays a major role in the hepatic biliary and basolateral excretion of sulfate, glucuronide, and glutathione metabolites); Mus musculus, Homo sapiens, Rattus norvegicus [Zamek-Gliszczynski 2006]
- physiological function (the enzyme plays a role in the efflux of glutathione or glutathione conjugates as well as chloroquine and quinine, and contributes to parasite responses to multiple antimalarial drugs by pumping drugs outside the parasite); Plasmodium falciparum [Raj 2009]
- physiological function (the enzyme plays an essential role in detoxification and defense against oxidative stress); Homo sapiens [Homolya 2003]
- physiological function (the enzyme plays an important role in cellular glutathione homeostasis and is implicated in apoptotic glutathione export. Because the Mrp proteins also mediate export of GSSG and glutathione S-conjugates and complexes, they likely contribute to the control of cellular redox status, delivery of cysteine to other tissues, export of signaling molecules, elimination of xenobiotics and reactive metabolic intermediates, as well as to cell differentiation, proliferation, and apoptosis); Homo sapiens [Ballatori 2009]

Expression:
- down-regulated (suppression of enzyme activity in jejunum is observed after intravenous administration of bilirubin and co-administration of bilirubin as well as probenecid or ciclosporin); Rattus norvegicus [Yokooji 2005]
- up-regulated (expression levels of mRNA and protein of the mrp1 gene in TM-4 cells are significantly induced by lead); Mus musculus [Huang 2014]

Localisation:
- canalicular membrane; Homo sapiens [Keppler 1997]
- canicular membrane; Rattus norvegicus [Ballatori 2003]
- Golgi apparatus; Homo sapiens [Van Luyn 1998]
- liposome; Homo sapiens [Manciu 2003]
- membrane; Homo sapiens, Plasmodium falciparum [Leslie 2004, Raj 2009]
- plasma membrane; Leucoraja erinacea, Saccharomyces cerevisiae, Homo sapiens, Rattus norvegicus [Rebbeor 2000, Cordente 2015, Sharma 2001, Zhang 2002, Karwatsky 2003, Homolya 2003, Keppler 1997, Renes 1999, Ballatori 2003, Deeley 2006, Van Luyn 1998, Ballatori 2009, Vaidya 2009, Hong 2015, Cole 2006]
- vacuolar membrane; Saccharomyces cerevisiae, Arabidopsis thaliana [Li 1996, Lu 1997]
- vesicle; Plasmodium falciparum [Raj 2009]
- vesicular membrane; Homo sapiens [Van Luyn 1998, Manciu 2003]

Source tissue:
- barely detectable in liver; Homo sapiens [Cole 2006]
- the 190-kDa MRP1 is highly over-expressed in many drug-resistant tumour cell lines; Homo sapiens [Cole 2006]
- A2780AD cell; Homo sapiens [Renes 1999]
- adrenal gland; Homo sapiens [Homolya 2003, Ballatori 2009]
- bladder; Homo sapiens [Homolya 2003, Ballatori 2009]
- brain; Homo sapiens [Ballatori 2009, Cole 2006]
- breast; Homo sapiens [Ballatori 2009]
- Caco-2 cell; Homo sapiens [Hessel 2013]
- chorionic villus; Homo sapiens [Vaidya 2011, Vaidya 2009]
- colon; Homo sapiens [Ballatori 2009]
- erythrocyte; Homo sapiens [Sharma 2001, Keppler 1997, Awasthi 1999, Fallatah 2017]
- gall bladder; Homo sapiens [Homolya 2003]
- gallbladder; Homo sapiens [Ballatori 2009]
- gametocyte; Plasmodium falciparum [Raj 2009]
- GLC-4 cell; Homo sapiens [Van Luyn 1998]
- GLC-4/ADR cell; Homo sapiens [Renes 1999, Van Luyn 1998]
- gut; Homo sapiens [Homolya 2003]
- H-69AR cell; Homo sapiens [Schmitt 2017, Leslie 2004]
- heart; Homo sapiens [Ballatori 2009]
- HeLa cell; Homo sapiens [Karwatsky 2003]
- Hep-G2 cell; Homo sapiens [Zamek-Gliszczynski 2006]
- hepatocyte; Leucoraja erinacea, Homo sapiens [Rebbeor 2000, Keppler 1997]
- HK-2 cell; Homo sapiens [Hong 2015]
- HL60/ADR cell; Homo sapiens [Zhang 2002]
- HL60/S cell; Homo sapiens [Zhang 2002]
- ileum; Rattus norvegicus [Yokooji 2005]
- intestine; Rattus norvegicus [Yokooji 2005]
- jejunum; Rattus norvegicus [Yokooji 2005]
- kidney; Homo sapiens [Homolya 2003, Ballatori 2009]
- liver; Leucoraja erinacea, Homo sapiens, Rattus norvegicus, Mus musculus [Rebbeor 2000, Homolya 2003, Ballatori 2003, Zamek-Gliszczynski 2006, Ballatori 2009]
- LNCaP cell; Homo sapiens [Zhang 2002]
- lung; Homo sapiens [Homolya 2003, Ballatori 2009, Cole 2006]
- lung cancer cell; Homo sapiens [Leslie 2004]
- MCF-7 cell; Homo sapiens [Morrow 2006]
- MDCK II cell; Canis lupus familiaris [Schmitt 2017]
- ML-1 cell; Homo sapiens [Hong 2015]
- muscle; Homo sapiens [Homolya 2003]
- myeloma cell; Homo sapiens [Zhang 2002]
- ovary; Homo sapiens [Homolya 2003, Ballatori 2009]
- pancreas; Homo sapiens [Homolya 2003, Ballatori 2009]
- placenta; Homo sapiens [Vaidya 2011, Ballatori 2009, Vaidya 2009]
- prostate; Homo sapiens [Ballatori 2009]
- prostate gland; Homo sapiens [Homolya 2003]
- Sertoli cell; Mus musculus [Huang 2014]
- skeletal muscle; Homo sapiens [Ballatori 2009]
- skin; Homo sapiens [Ballatori 2009]
- small cell lung carcinoma cell; Homo sapiens [Van Luyn 1998]
- small intestine; Homo sapiens [Ballatori 2009]
- spleen; Homo sapiens [Ballatori 2009]
- stomach; Homo sapiens [Ballatori 2009]
- SW-1573 cell; Homo sapiens [Renes 1999]
- sweat gland; Homo sapiens [Ballatori 2009]
- syncytiotrophoblast; Homo sapiens [Vaidya 2009]
- testis; Homo sapiens, Mus musculus [Homolya 2003, Ballatori 2009, Huang 2014, Cole 2006]
- thymus; Homo sapiens [Ballatori 2009]
- TM-4 cell (and a cell line with lower expression of Mrp1, TM4-sh cell); Mus musculus [Huang 2014]

Subunits:
- x * 156200, SDS-PAGE; Saccharomyces cerevisiae [Li 1996]
- x * 172000, SDS-PAGE; Mus musculus [Huang 2014]
- x * 172000, calculated from amino acid sequence; Saccharomyces cerevisiae [Li 1996]
- x * 180000, P-glycoprotein, SDS-PAGE; Homo sapiens [Vaidya 2011]
- x * 180000, SDS-PAGE; Leucoraja erinacea, Homo sapiens [Rebbeor 2000, Renes 1999]
- x * 190000, MRP2, SDS-PAGE; Homo sapiens [Vaidya 2011]
- x * 190000, SDS-PAGE; Homo sapiens [Morrow 2006, Cole 2006]
- x * 190000, calculated from amino acid sequence; Homo sapiens [Vaidya 2009]
- x * 200000, SDS-PAGE; Homo sapiens [Fallatah 2017]
- x * 214000, SDS-PAGE; Plasmodium falciparum [Raj 2009]
- x * 70000, BCRP, SDS-PAGE; Homo sapiens [Vaidya 2011]
- x * 95000, SDS-PAGE; Homo sapiens [Sharma 2001]

Molecular weight:
- 190000 Da (gel filtration); Homo sapiens [Manciu 2003]

Cloning:
- expressed in BHK-21 cells; Homo sapiens [Manciu 2003]
- expressed in Escherichia coli DH5alpha cells; Homo sapiens [Cool 2002]
- expressed in Saccharomyces cerevisiae ycf1DELTA mutants; Arabidopsis thaliana [Lu 1997]
- expressed in Sf9 insect cells; Homo sapiens [Vaidya 2009]

Purification:
- glutathione-Sepharose column chromatography; Homo sapiens [Cool 2002]

Names used:
- ABCC1; Homo sapiens, Canis lupus familiaris [Karwatsky 2003, Schmitt 2017, Cool 2002, Deeley 2006, Fallatah 2017, Leslie 2004, Cole 2014, Ballatori 2009, Morrow 2006, Cole 2006]
- ABCC1 (isoform); Homo sapiens [Hessel 2013]
- ABCC2; Homo sapiens, Rattus norvegicus, Mus musculus [Zamek-Gliszczynski 2006, Ballatori 2009]
- ABCC2 (isoform); Homo sapiens [Hessel 2013]
- ABCC3; Homo sapiens, Rattus norvegicus, Mus musculus [Zamek-Gliszczynski 2006]
- ABCC3 (isoform); Homo sapiens [Hessel 2013]
- ABCC4; Mus musculus, Homo sapiens, Rattus norvegicus [Zamek-Gliszczynski 2006, Ballatori 2009]
- Abcc5; Homo sapiens [Ballatori 2009]
- ABCG2; Homo sapiens, Rattus norvegicus, Mus musculus [Hessel 2013, Zamek-Gliszczynski 2006]
- ATP-dependent efflux pump-multidrug resistance protein 1; Mus musculus [Huang 2014]
- ATP-driven GSH transporter; Rattus norvegicus [Ballatori 2003]
- BCRP; Homo sapiens, Rattus norvegicus, Mus musculus [Vaidya 2011, Zamek-Gliszczynski 2006]
- bile pigment transporter-1; Saccharomyces cerevisiae [Ballatori 2005]
- Bpt1p; Saccharomyces cerevisiae [Ballatori 2005]
- breast cancer resistance protein; Homo sapiens, Mus musculus, Rattus norvegicus [Hessel 2013, Vaidya 2011, Zamek-Gliszczynski 2006]
- cadmium factor protein; Saccharomyces cerevisiae [Li 1996]
- canalicular MRP; Homo sapiens [Keppler 1997]
- canalicular multispecific organic anion transporter; Homo sapiens [Keppler 1997]
- cMOAT; Homo sapiens [Keppler 1997]
- cMRP; Homo sapiens [Keppler 1997]
- GEX1; Saccharomyces cerevisiae [Cordente 2015]
- GEX2; Saccharomyces cerevisiae [Cordente 2015]
- glutathione S-conjugate pump; Saccharomyces cerevisiae, Arabidopsis thaliana [Li 1996, Lu 1997]
- glutathione S-conjugate transporter; Rattus norvegicus, Homo sapiens [Ballatori 2005]
- glutathione-conjugate transporter; Homo sapiens [Awasthi 1999]
- GSH transporter; Rattus norvegicus, Homo sapiens [Ballatori 2005]
- Hgt1p; Saccharomyces cerevisiae [Ballatori 2005]
- high affinity glutathione transporter; Saccharomyces cerevisiae [Ballatori 2005]
- Mpr6; Homo sapiens [Ballatori 2009]
- Mpr7; Homo sapiens [Ballatori 2009]
- Mpr8; Homo sapiens [Ballatori 2009]
- MRP; Plasmodium falciparum [Raj 2009]
- MRP 1; Homo sapiens [Deeley 2006]
- MRP transporter; Homo sapiens [Hong 2015]
- MRP-1; Homo sapiens [Zhang 2002]
- MRP1; Homo sapiens, Canis lupus familiaris, Arabidopsis thaliana, Mus musculus [Karwatsky 2003, Peklak-Scott 2005, Schmitt 2017, Keppler 1997, Renes 1999, Cool 2002, Fallatah 2017, Van Luyn 1998, Manciu 2003, Leslie 2004, Cole 2014, Ballatori 2009, Vaidya 2009, Morrow 2006, Lu 1997, Ballatori 2005, Huang 2014, Cole 2006]
- MRP1 (isoform); Homo sapiens [Homolya 2003]
- MRP2; Leucoraja erinacea, Homo sapiens, Rattus norvegicus, Mus musculus [Rebbeor 2000, Keppler 1997, Ballatori 2003, Vaidya 2011, Zamek-Gliszczynski 2006, Leslie 2004, Yokooji 2005, Ballatori 2009, Vaidya 2009, Ballatori 2005]
- MRP2 (isoform); Homo sapiens [Homolya 2003]
- MRP3; Homo sapiens, Rattus norvegicus, Mus musculus [Zamek-Gliszczynski 2006]
- MRP4; Mus musculus, Homo sapiens, Rattus norvegicus [Zamek-Gliszczynski 2006, Ballatori 2009, Ballatori 2005]
- MRP4 (isoform); Homo sapiens [Homolya 2003]
- MRP5; Homo sapiens [Ballatori 2009, Ballatori 2005]
- MRP5 (isoform); Homo sapiens [Homolya 2003]
- MRP6 (isoform); Homo sapiens [Homolya 2003]
- multidrug resistance associated protein 2; Homo sapiens [Vaidya 2011]
- multidrug resistance associated protein-1; Homo sapiens [Zhang 2002]
- multidrug resistance protein; Homo sapiens [Renes 1999]
- multidrug resistance protein 1; Homo sapiens [Deeley 2006, Manciu 2003, Leslie 2004, Cole 2014, Cole 2006]
- multidrug resistance protein 2; Homo sapiens [Leslie 2004]
- multidrug resistance protein transporter; Homo sapiens [Hong 2015]
- multidrug resistance-associated protein; Homo sapiens, Plasmodium falciparum [Hessel 2013, Homolya 2003, Cool 2002, Fallatah 2017, Raj 2009, Ballatori 2009, Vaidya 2009, Ballatori 2005]
- multidrug resistance-associated protein 1; Homo sapiens, Canis lupus familiaris, Arabidopsis thaliana [Karwatsky 2003, Peklak-Scott 2005, Schmitt 2017, Keppler 1997, Morrow 2006, Lu 1997]
- multidrug resistance-associated protein 2; Rattus norvegicus, Homo sapiens, Mus musculus [Ballatori 2003, Zamek-Gliszczynski 2006, Yokooji 2005]
- multidrug-resistance protein 1; Homo sapiens [Van Luyn 1998]
- Oatp1; Rattus norvegicus [Ballatori 2005]
- Oatp2; Rattus norvegicus [Ballatori 2005]
- organic anion transporting polypeptide; Rattus norvegicus [Ballatori 2005]
- P-glycoprotein; Homo sapiens [Vaidya 2011]
- P-glycoprotein-1; Homo sapiens [Zhang 2002]
- P-gp; Homo sapiens [Vaidya 2011]
- Pgh-1; Plasmodium falciparum [Raj 2009]
- PGP-1; Homo sapiens [Zhang 2002]
- RLIP76; Homo sapiens [Sharma 2001]
- vacuolar glutathione S-conjugate transporter; Saccharomyces cerevisiae [Li 1996]
- Ycf1; Saccharomyces cerevisiae [Li 1996]
- Ycf1p; Saccharomyces cerevisiae [Ballatori 2005]
- yeast cadmium factor-1; Saccharomyces cerevisiae [Ballatori 2005]

References:
[Rebbeor 2000] Rebbeor, J.; Connolly, G.; Henson, J.; Boyer, J.; Ballatori, N. ATP-dependent GSH and glutathione S-conjugate transport in skate liver Role of an Mrp functional homologue (2000), Am. J. Physiol., 279, G417-G425 .
[Cordente 2015] Cordente, A.; Capone, D.; Curtin, C. Unravelling glutathione conjugate catabolism in Saccharomyces cerevisiae the role of glutathione/dipeptide transporters and vacuolar function in the release of volatile sulfur compounds 3-mercaptohexan-1-ol and 4-mercapto-4-methylpentan-2-one (2015), Appl. Microbiol. Biotechnol., 99, 9709-9722 .
[Sharma 2001] Sharma, R.; Singhal, S.; Cheng, J.; Yang, Y.; Sharma, A.; Zimniak, P.; Awasthi, S.; Awasthi, Y. RLIP76 is the major ATP-dependent transporter of glutathione-conjugates and doxorubicin in human erythrocytes (2001), Arch. Biochem. Biophys., 391, 171-179 .
[Hessel 2013] Hessel, S.; John, A.; Seidel, A.; Lampen, A. Multidrug resistance-associated proteins are involved in the transport of the glutathione conjugates of the ultimate carcinogen of benzo[a]pyrene in human Caco-2 cells (2013), Arch. Toxicol., 87, 269-280 .
[Zhang 2002] Zhang, Y.; Callaway, E. High cellular accumulation of sulphoraphane, a dietary anticarcinogen, is followed by rapid transporter-mediated export as a glutathione conjugate (2002), Biochem. J., 364, 301-307 .
[Karwatsky 2003] Karwatsky, J.; Daoud, R.; Cai, J.; Gros, P.; Georges, E. Binding of a photoaffinity analogue of glutathione to MRP1 (ABCC1) within two cytoplasmic regions (L0 and L1) as well as transmembrane domains 10-11 and 16-17 (2003), Biochemistry, 42, 3286-3294 .
[Peklak-Scott 2005] Peklak-Scott, C.; Townsend, A.; Morrow, C. Dynamics of glutathione conjugation and conjugate efflux in detoxification of the carcinogen, 4-nitroquinoline 1-oxide Contributions of glutathione, glutathione S-transferase, and MRP1 (2005), Biochemistry, 44, 4426-4433 .
[Schmitt 2017] Schmitt, S.M.; Stefan, K.; Wiese, M. Pyrrolopyrimidine derivatives and purine analogs as novel activators of multidrug resistance-associated protein 1 (MRP1, ABCC1) (2017), Biochim. Biophys. Acta, 1859, 69-79 .
[Homolya 2003] Homolya, L.; Varadi, A.; Sarkadi, B. Multidrug resistance-associated proteins Export pumps for conjugates with glutathione, glucuronate or sulfate (2003), Biofactors, 17, 103-114 .
[Keppler 1997] Keppler, D.; Leier, I.; Jedlitschky, G. Transport of glutathione conjugates and glucuronides by the multidrug resistance proteins MRP1 and MRP2 (1997), Biol. Chem., 378, 787-791 .
[Renes 1999] Renes, J.; De Vries, E.; Nienhuis, E.; Jansen, P.; Mueller, M. ATP- and glutathione-dependent transport of chemotherapeutic drugs by the multidrug resistance protein MRP1 (1999), Br. J. Pharmacol., 126, 681-688 .
[Awasthi 1999] Awasthi, Y.; Singhal, S.; Zimniak, P.; Piper, J.; Pikula, S.; Bandorowicz-Pikula, J.; Lin, J.; Srivastava, S.; Singh, S.; Awasthi, S. Glutathione-linked pathways in drug resistance Characterization and functional reconstitution of human erythrocyte glutathione-conjugate transporter (1999), Clin. Chem. Enzymol. Commun., 8, 431-448 .
[Ballatori 2003] Ballatori, N.; Hammond, C.; Cunningham, J. MRP2-mediated reduced glutathione transport in protection against oxidant stress (2003), Comment. Toxicol., 9, 215-228 .
[Vaidya 2011] Vaidya, S.; Walsh, S.; Gerk, P. Application of human placental villous tissue explants to study ABC transporter mediated efflux of 2,4-dinitrophenyl-S-glutathione (2011), Curr. Pharm. Biotechnol., 12, 814-823 .
[Cool 2002] Cool, R.; Veenstra, M.; Van Klompenburg, W.; Heyne, R.; Mueller, M.; De Vries, E.; Van Veen, H.; Konings, W. S-decyl-glutathione nonspecifically stimulates the ATPase activity of the nucleotide-binding domains of the human multidrug resistance-associated protein, MRP1 (ABCC1) (2002), Eur. J. Biochem., 269, 3470-3478 .
[Zamek-Gliszczynski 2006] Zamek-Gliszczynski, M.; Hoffmaster, K.; Nezasa, K.; Tallman, M.; Brouwer, K. Integration of hepatic drug transporters and phase II metabolizing enzymes Mechanisms of hepatic excretion of sulfate, glucuronide, and glutathione metabolites (2006), Eur. J. Pharm. Sci., 27, 447-486 .
[Deeley 2006] Deeley, R.; Cole, S. Substrate recognition and transport by multidrug resistance protein 1 (ABCC1) (2006), FEBS Lett., 580, 1103-1111 .
[Fallatah 2017] Fallatah, O.; Georges, E. Apigenin-induced ABCC1-mediated efflux of glutathione from mature erythrocytes inhibits the proliferation of Plasmodium falciparum (2017), Int. J. Antimicrob. Agents, 50, 673-677 .
[Van Luyn 1998] Van Luyn, M.; Muller, M.; Renes, J.; Meijer, C.; Scheper, R.; Nienhuis, E.; Mulder, N.; Jansen, P.; De Vries, E. Transport of glutathione conjugates into secretory vesicles is mediated by the multidrug-resistance protein 1 (1998), Int. J. Cancer, 76, 55-62 .
[Li 1996] Li, Z.; Szczypka, M.; Lu, Y.; Thiele, D.; Rea, P. The yeast cadmium factor protein (YCF1) is a vacuolar glutathione S-conjugate pump (1996), J. Biol. Chem., 271, 6509-6517 .
[Manciu 2003] Manciu, L.; Chang, X.; Buyse, F.; Hou, Y.; Gustot, A.; Riordani, J.; Ruysschaert, J. Intermediate structural states involved in MRP1-mediated drug transport. Role of glutathione (2003), J. Biol. Chem., 278, 3347-3356 .
[Leslie 2004] Leslie, E.; Haimeur, A.; Waalkes, M. Arsenic transport by the human multidrug resistance protein 1 (MRP1/ABCC1) Evidence that a tri-glutathione conjugate is required (2004), J. Biol. Chem., 279, 32700-32708 .
[Raj 2009] Raj, D.; Mu, J.; Jiang, H.; Kabat, J.; Singh, S.; Sullivan, M.; Fay, M.; McCutchan, T.; Su, X. Disruption of a Plasmodium falciparum multidrug resistance-associated protein (PfMRP) alters its fitness and transport of antimalarial drugs and glutathione (2009), J. Biol. Chem., 284, 7687-7696 .
[Cole 2014] Cole, S. Multidrug resistance protein 1 (MRP1, ABCC1), a multitasking ATP-binding cassette (ABC,) transporter (2014), J. Biol. Chem., 289, 30880-30888 .
[Yokooji 2005] Yokooji, T.; Murakami, T.; Ogawa, K.; Yumoto, R.; Nagai, J.; Takano, M. Modulation of intestinal transport of 2,4-dinitrophenyl-S-glutathione, a multidrug resistance-associated protein 2 substrate, by bilirubin treatment in rats (2005), J. Pharm. Pharmacol., 57, 579-585 .
[Ballatori 2009] Ballatori, N.; Krance, S.; Marchan, R.; Hammond, C. Plasma membrane glutathione transporters and their roles in cell physiology and pathophysiology (2009), Mol. Aspects Med., 30, 13-28 .
[Vaidya 2009] Vaidya, S.; Walsh, S.; Gerk, P. Formation and efflux of ATP-binding cassette transporter substrate 2,4-dinitrophenyl-S-glutathione from cultured human term placental villous tissue fragments (2009), Mol. Pharm., 6, 1689-1702 .
[Morrow 2006] Morrow, C.; Peklak-Scott, C.; Bishwokarma, B.; Kute, T.; Smitherman, P.; Townsend, A. Multidrug resistance protein 1 (MRP1, ABCC1) mediates resistance to mitoxantrone via glutathione-dependent drug efflux (2006), Mol. Pharmacol., 69, 1499-1505 .
[Hong 2015] Hong, Y.; Lai, Y.; Chan, G.; Sun, H. Glutathione and multidrug resistance protein transporter mediate a self-propelled disposal of bismuth in human cells (2015), Proc. Natl. Acad. Sci. USA, 112, 3211-3216 .
[Lu 1997] Lu, Y.; Li, Z.; Rea, P. AtMRP1 gene of Arabidopsis encodes a glutathione S-conjugate pump Isolation and functional definition of a plant ATP-binding cassette transporter gene (1997), Proc. Natl. Acad. Sci. USA, 94, 8243-8248 .
[Ballatori 2005] Ballatori, N.; Hammond, C.; Cunningham, J.; Krance, S.; Marchan, R. Molecular mechanisms of reduced glutathione transport Role of the MRP/CFTR/ABCC and OATP/SLC21A families of membrane proteins (2005), Toxicol. Appl. Pharmacol., 204, 238-255 .
[Huang 2014] Huang, S.; Ye, J.; Yu, J.; Chen, L.; Zhou, L.; Wang, H.; Li, Z.; Wang, C. The accumulation and efflux of lead partly depend on ATP-dependent efflux pump-multidrug resistance protein 1 and glutathione in testis Sertoli cells (2014), Toxicol. Lett., 226, 277-284 .
[Cole 2006] Cole, S.; Deeley, R. Transport of glutathione and glutathione conjugates by MRP1 (2006), Trends Pharmacol. Sci., 27, 438-446 .